MIT1 (SGD:S000000733)
GO-CAM causal activity model. Organism: Saccharomyces cerevisiae S288C.

Annotated activities:
- MIT1 has no recorded biological process [no data found: GO_REF:0000015]
- MIT1 has no recorded molecular function [no data found: GO_REF:0000015]
Other statements:
- MIT1 (located in cytoplasm) [high throughput direct assay: PMID 14562095]
- MIT1 (located in nucleus) [high throughput direct assay: PMID 14562095]